GSDME (Homo sapiens): relations recorded in Comparative Toxicogenomics Database
Pathway Commons computed the links between genes from records about chemicals. Many just mean that two genes share a chemical or a treatment in the cited papers.

GSDME changes the state of CASP3 [PMID 34655567]; IL18 [PMID 33689708, 34655567]; IL1B [PMID 33689708, 34655567, 35925383]; IL6 [PMID 35925383]; PARP1 [PMID 35925383].
GSDME controls expression of HMGB1 [PMID 33689708]; IL1B [PMID 34655567].
GSDME has its expression controlled by AIM2 [PMID 33689708]; NOG [PMID 27188386].
GSDME has its state changed by CAPN1 [PMID 35525317]; CAPN2 [PMID 35525317]; CASP3 [PMID 11297734, 17083569, 18223688, 18346456, 22493364, 28045099 and 15 more]; PKM [PMID 34655567]; SLC31A1 [PMID 25594011, 35525317].
GSDME is affected by (-)-epigallocatechin 3-gallate [PMID 22079256]; (Z)-3-(4-iodophenyl)-2-mercaptoacrylic acid [PMID 35525317]; 17beta-estradiol [PMID 20660070]; 2,2',4,4'-Tetrabromodiphenyl ether [PMID 31675489]; 2,4,6-tribromophenol [PMID 31675489]; 2,4-dibromophenyl 2,4,6-tribromophenyl ether [PMID 31675489]; 4,4'-sulfonyldiphenol [PMID 31601247]; 6alpha-methylprednisolone [PMID 19192274]; CGP 52608 [PMID 28238834]; Calpeptin [PMID 35525317]; Copper [PMID 24690739]; N-nitrosodimethylamine [PMID 17547211]; Nitidine [PMID 36175965]; Piplartine [PMID 31518571]; Selenium [PMID 19244175]; aflatoxin B1 [PMID 19770486, 20106945, 21632981, 21641981]; aristolochic acid A [PMID 33212167]; artenimol [PMID 33689708, 34655567]; azathioprine [PMID 19192274]; benzene [PMID 19162166]; benzo[a]pyrene [PMID 19770486, 20106945, 20713471, 21569818, 21632981, 21715664 and 4 more]; bisphenol A [PMID 28505145, 30903817, 31601247, 31675489]; bisphenol F [PMID 34186270]; cadmium atom [PMID 24376830, 35301059]; cadmium dichloride [PMID 24527689].
GSDME is affected by caffeine [PMID 35688186]; chloropicrin [PMID 26352163]; chromium(6+) [PMID 30690063]; cisplatin [PMID 27392435, 35525317]; cobalt dichloride [PMID 19320972]; copper(II) sulfate [PMID 19549813]; cyclosporin A [PMID 25562108]; deoxynivalenol [PMID 35925383]; dexamethasone [PMID 12782123]; disulfiram [PMID 24690739]; dorsomorphin [PMID 27188386]; doxorubicin [PMID 29803840]; entinostat [PMID 26272509, 27188386]; ethyl methanesulfonate [PMID 23649840]; formaldehyde [PMID 23649840]; fulvestrant [PMID 31601247]; ivermectin [PMID 32959892]; lead(0) [PMID 19921347]; menadione [PMID 20044591]; methotrexate [PMID 17379860, 19192274]; methyl methanesulfonate [PMID 23649840]; methylmercury chloride [PMID 28001369]; paracetamol [PMID 21420995, 22230336]; perfluorooctanoic acid [PMID 36326898]; piroxicam [PMID 19192274].
GSDME is affected by potassium chromate [PMID 22079256, 22714537]; potassium dichromate [PMID 23718831]; prednisolone [PMID 19192274]; progesterone [PMID 20660070]; quercetin [PMID 21632981]; sodium aurothiomalate [PMID 19192274]; sunitinib [PMID 31533062]; temozolomide [PMID 31758290]; trichostatin A [PMID 24935251, 26272509, 27188386]; tris(2-butoxyethyl) phosphate [PMID 29024780]; valproic acid [PMID 25979313, 29154799].
GSDME is in a complex with RORA.